Organism: Burkholderia ambifaria (strain ATCC BAA-244 / DSM 16087 / CCUG 44356 / LMG 19182 / AMMD) (Burkholderia cepacia (strain AMMD))

Sub-pathway: N-formimidoyl-L-glutamate from L-histidine
Step 1 of 3: Histidine ammonia-lyase, gene hutH (Bamb_2211), UniProt Q0BDK6, EC 4.3.1.3
  L-histidine = trans-urocanate + NH4(+) [RHEA:21232]
  Location: Cytoplasm
  Evidence for the pathway: by sequence model
Step 3 of 3: Imidazolonepropionase, gene hutI (Bamb_2207), UniProt Q0BDL0, EC 3.5.2.7
  4-imidazolone-5-propanoate + H2O = N-formimidoyl-L-glutamate [RHEA:23660]
  Cofactors: Zn(2+), Fe(3+)
  Location: Cytoplasm
  Evidence for the pathway: by sequence model

Pathway: L-histidine degradation into L-glutamate (amino-acid degradation) in Burkholderia ambifaria (strain ATCC BAA-244 / DSM 16087 / CCUG 44356 / LMG 19182 / AMMD) (Burkholderia cepacia (strain AMMD)).
